Ortholog: mycoredoxin-dependent peroxiredoxin
KEGG ortholog K24120
Symbol: ahpE
EC: 1.11.1.29

## Functional classification
* KEGG Orthology (KO) > Not Included in Pathway or Brite > Unclassified: metabolism > Enzymes with EC numbers
* Enzymes > 1. Oxidoreductases > 1.11  Acting on a peroxide as acceptor > 1.11.1  Peroxidases > 1.11.1.29  mycoredoxin-dependent peroxiredoxin

## Genes in model organisms
* Mycobacterium tuberculosis H37Rv: ahpE

## Cross-references
* COG: COG1225

## References
* Hugo M et al. Thiol and sulfenic acid oxidation of AhpE, the one-cysteine peroxiredoxin from Mycobacterium tuberculosis: kinetics, acidity constants, and conformational dynamics. Biochemistry 48:9416-26 (2009) doi:10.1021/bi901221s
* Kumar A et al. Redox chemistry of Mycobacterium tuberculosis alkylhydroperoxide reductase E (AhpE): Structural and mechanistic insight into a mycoredoxin-1 independent reductive pathway of AhpE via mycothiol. Free Radic Biol Med 97:588-601 (2016) doi:10.1016/j.freeradbiomed.2016.07.007
